Automatic matches of the figure's words to Homo sapiens gene names (unchecked): TNFSF14, MAPK9, MAPK14, CSAD, MAP2K7, MAP2K3, CAT, MAPK12, MAPK3, MAP2K4, MAP2K5, MAP2K6, MAP3K1, MAPK8, SERF1A, MAPK1, MAPK13, MAPK10, MAPK11

Caption: Putative regulation of ROS-related genes by MAPK cascades. Under salt stress, rice MAPK5 (OsMPK6) regulates H2O2-responsive genes by DREB-specific cis-element GCCGAC or ACCGAC. ERF6 and ERF104 are two substrates of AtMPK6 and can regulate stress-responsive genes via GCC box (GCCGCC). AtMPK6-ERF6 pathway may regulate ROS-responsive gene via GCC box. Gene expression of ROS scavenging enzymes are changed in atmpk6 (under high light or salt stress) or atmpk4 mutants. Defective MEKK1-AtMKK1/AtMKK2-AtMPK4 cascade affects ROS homeostasis. MEKK1 pathway may regulate stress-responsive genes possessing cis-element CGCGTT in wounding by ROS signaling. In N. benthamiana, NbMKK2-mediated MAPK signaling regulate cis-element (TTTGGTCAAAC) of the NbRbohB promoter by phosphorylating WRKYs (e.g. WRKY7/WRKY8/WRKY9/WRKY11) in response to INF1 or R3a/AVR3a.
Paper: A review of redox signaling and the control of MAP kinase pathway in plants. Yukun Liu, et al. Redox Biol. 2017 Apr;11:192-204. PMC5157795, F2
Pathway figure: Putative regulation of ROS-related genes by MAPK cascades
